Reaction: geranylgeranyl-diphosphate:3-(O-geranylgeranyl)-sn-glycerol 1-phosphate geranylgeranyltransferase
KEGG reaction R04520

Equation
Geranylgeranyl diphosphate + 3-(O-Geranylgeranyl)-sn-glycerol 1-phosphate <=> Diphosphate + 2,3-Bis-(O-geranylgeranyl)-sn-glycerol 1-phosphate

Compounds
  Diphosphate (C00013, H4P2O7)
  Geranylgeranyl diphosphate (C00353, C20H36O7P2)
  3-(O-Geranylgeranyl)-sn-glycerol 1-phosphate (C04590, C23H41O6P)
  2,3-Bis-(O-geranylgeranyl)-sn-glycerol 1-phosphate (C04638, C43H73O6P)

Substrate-product pairs
  3-(O-Geranylgeranyl)-sn-glycerol 1-phosphate / 2,3-Bis-(O-geranylgeranyl)-sn-glycerol 1-phosphate (RC01171)

Pathways
  Glycerophospholipid metabolism (map00564)
  Biosynthesis of secondary metabolites (map01110)

Enzymes
  geranylgeranylglycerol-phosphate geranylgeranyltransferase (EC 2.5.1.42)

Orthologs
  geranylgeranylglycerol-phosphate geranylgeranyltransferase (K17105)

Cross-references
  RHEA: 18112
